# GPRC6A
Organism: Homo sapiens
Protein name: G protein-coupled receptor family C group 6 member A

Ligands in cell-cell communication lists:
SHBG (Sex hormone-binding globulin): listed by CellTalkDB, ConnectomeDB2025, LIANA consensus, NicheNet v2; PMID 31857654, 27673554
Glycine: listed by MEBOCOST, MetaLinksDB; metabolite receptor; metabolite activation; metabolite binding; score 800
L-Alanine: listed by MEBOCOST, MetaLinksDB; metabolite receptor; metabolite activation; metabolite binding; score 800
L-Arginine: listed by MEBOCOST, MetaLinksDB; metabolite receptor; metabolite activation; metabolite binding; score 987; PMID 22714012
L-Glutamine: listed by MEBOCOST, MetaLinksDB; metabolite receptor; metabolite activation; metabolite binding; score 800
L-Lysine: listed by MEBOCOST, MetaLinksDB; metabolite receptor; metabolite activation; metabolite binding; score 900
L-Serine: listed by MEBOCOST, MetaLinksDB; metabolite receptor; metabolite activation; metabolite binding; score 800
Ornithine: listed by MEBOCOST, MetaLinksDB; metabolite receptor; metabolite activation; metabolite binding; score 948
AGT (Angiotensinogen): listed by NicheNet v1; predicted
AVP (Vasopressin-neurophysin 2-copeptin): listed by NicheNet v1; predicted
BGLAP (Osteocalcin): listed by ConnectomeDB2025; PMID 27673554
CCK (Cholecystokinin): listed by NicheNet v1; predicted
Calcium: listed by MetaLinksDB; metabolite binding; score 900
EDN1 (Endothelin-1): listed by NicheNet v1; predicted
EDN2 (Endothelin-2): listed by NicheNet v1; predicted
EDN3 (Endothelin-3): listed by NicheNet v1; predicted
F2 (Prothrombin): listed by NicheNet v1; predicted
GAST (Gastrin): listed by NicheNet v1; predicted
GCG (Pro-glucagon): listed by NicheNet v1; predicted
GHRL (Appetite-regulating hormone): listed by NicheNet v1; predicted
GNRH1 (Progonadoliberin-1): listed by NicheNet v1; predicted
GRP (Gastrin-releasing peptide): listed by NicheNet v1; predicted
HCRT (Hypocretin neuropeptide precursor): listed by NicheNet v1; predicted
L-Glutamic acid: listed by MetaLinksDB; metabolite binding; score 936
L-trans-alpha-Amino-2-carboxycyclopropaneacetic acid: listed by MetaLinksDB; metabolite binding; score 283
NMB (Neuromedin-B): listed by NicheNet v1; predicted
NPFF (Pro-FMRFamide-related neuropeptide FF): listed by NicheNet v1; predicted
NTS (Neurotensin/neuromedin N): listed by NicheNet v1; predicted
OXT (Oxytocin-neurophysin 1 proprotein): listed by NicheNet v1; predicted
PMCH (Pro-MCH): listed by NicheNet v1; predicted
PROK1 (Prokineticin-1): listed by NicheNet v1; predicted
QRFP (Orexigenic neuropeptide QRFP): listed by NicheNet v1; predicted
SAA1 (Serum amyloid A-1 protein): listed by NicheNet v1; predicted
TRH (Pro-thyrotropin-releasing hormone): listed by NicheNet v1; predicted
Testosterone: listed by MEBOCOST; metabolite receptor; PMID 26785252, 29468843, 24032653, 24998176, 22374969, 24193547, 25093461, 27673554, 33474566, 28180060, 26440882, 31558901
UTS2 (Urotensin-2): listed by NicheNet v1; predicted
UTS2B (Urotensin-2B): listed by NicheNet v1; predicted
XCL1 (Lymphotactin): listed by NicheNet v1; predicted
XCL2 (Cytokine SCM-1 beta): listed by NicheNet v1; predicted